Curated chemical-gene interactions, Comparative Toxicogenomics Database
Organism: Homo sapiens

The compound results in decreased expression of protein:
- AR, BCL2, CCNB1, HK2, PCNA, XIAP (PMID 32619556)

The compound affects the expression of mRNA:
- AKT1, HK1, LDHA, TNFRSF1A (PMID 32619556)

The compound results in decreased expression of mRNA:
- AR, HK2, MYC, PTEN (PMID 32619556)

The compound results in increased cleavage of protein:
- CASP3, CASP9, PARP1 (PMID 32619556)

The compound affects the localization of protein:
- AIFM1, HK2 (PMID 32619556)

The compound results in increased expression of protein:
- BAX (PMID 32619556)

Interactions in context:
- the compound inhibits the reaction [HK2 protein binds to AKT1 protein modified form] (PMID 32619556)
- the compound results in decreased expression of and results in decreased phosphorylation of AKT1 protein (PMID 32619556)
- the compound results in decreased expression of and results in decreased phosphorylation of AR protein (PMID 32619556)
- [Paclitaxel co-treated with the compound] promotes the reaction [Oxygen deficiency results in increased expression of AXIN1 protein] (PMID 34648812)
- HK2 protein inhibits the reaction [the compound results in increased expression of BAX protein] (PMID 32619556)
- HK2 protein inhibits the reaction [the compound results in decreased expression of BCL2 protein] (PMID 32619556)
- HK2 protein inhibits the reaction [the compound results in increased cleavage of CASP3 protein] (PMID 32619556)
- [the compound co-treated with Oxygen deficiency co-treated with Paclitaxel] affects the expression of CCNB1 protein (PMID 34648812)
- [the compound co-treated with Paclitaxel] results in increased expression of CCNB1 protein (PMID 34648812)
- [the compound co-treated with Oxygen deficiency co-treated with Paclitaxel] affects the phosphorylation of CDC25C protein (PMID 34648812)
- [the compound co-treated with Paclitaxel] results in increased phosphorylation of CDC25C protein (PMID 34648812)
- [the compound co-treated with Oxygen deficiency co-treated with Paclitaxel] affects the phosphorylation of CDK1 protein (PMID 34648812)
- [the compound co-treated with Paclitaxel] results in increased phosphorylation of CDK1 protein (PMID 34648812)
- the compound results in decreased expression of and results in decreased phosphorylation of CDK1 protein (PMID 32619556)
- [Paclitaxel co-treated with the compound co-treated with Oxygen deficiency] results in increased expression of CPT1A mRNA (PMID 34648812)
- the compound inhibits the reaction [Oxygen deficiency results in increased expression of CTNNB1 protein] (PMID 34648812)
- [Oxygen deficiency co-treated with Paclitaxel co-treated with the compound co-treated with Deferoxamine] affects the localization of CTNNB1 protein (PMID 34648812)
- [Paclitaxel co-treated with the compound] inhibits the reaction [Oxygen deficiency results in increased expression of CTNNB1 protein] (PMID 34648812)
- [Paclitaxel co-treated with the compound co-treated with Oxygen deficiency] results in decreased expression of DVL2 protein (PMID 34648812)
- [the compound co-treated with Paclitaxel] inhibits the reaction [Oxygen deficiency results in increased expression of FABP3 protein] (PMID 34648812)
- [the compound co-treated with Paclitaxel] inhibits the reaction [Oxygen deficiency results in increased expression of FABP7 protein] (PMID 34648812)
- [the compound co-treated with Oxygen deficiency] affects the expression of FASN protein (PMID 34648812)
- [the compound co-treated with Paclitaxel] inhibits the reaction [Oxygen deficiency results in increased expression of FASN protein] (PMID 34648812)
- [Paclitaxel co-treated with the compound co-treated with Deferoxamine] promotes the reaction [Oxygen deficiency results in increased expression of FASN protein] (PMID 34648812)
- [Paclitaxel co-treated with the compound] inhibits the reaction [Oxygen deficiency results in increased expression of FASN mRNA] (PMID 34648812)
- [Paclitaxel co-treated with the compound] inhibits the reaction [Oxygen deficiency results in increased expression of FASN protein] (PMID 34648812)
- the compound affects the reaction [Oxygen deficiency results in increased expression of GSK3B protein] (PMID 34648812)
- the compound inhibits the reaction [Oxygen deficiency results in increased phosphorylation of GSK3B protein] (PMID 34648812)
- the compound promotes the reaction [Oxygen deficiency results in increased expression of GSK3B protein] (PMID 34648812)
- the compound promotes the reaction [Oxygen deficiency results in increased phosphorylation of GSK3B protein] (PMID 34648812)
- [Paclitaxel co-treated with the compound] inhibits the reaction [Oxygen deficiency results in increased phosphorylation of GSK3B protein] (PMID 34648812)
- [Paclitaxel co-treated with the compound] promotes the reaction [Oxygen deficiency results in increased expression of GSK3B protein] (PMID 34648812)
- [the compound co-treated with Oxygen deficiency] affects the expression of HIF1A protein (PMID 34648812)
- [the compound co-treated with Paclitaxel] inhibits the reaction [Oxygen deficiency results in increased expression of HIF1A protein] (PMID 34648812)
- [Paclitaxel co-treated with the compound co-treated with Deferoxamine] promotes the reaction [Oxygen deficiency results in increased expression of HIF1A protein] (PMID 34648812)
- [Paclitaxel co-treated with the compound] inhibits the reaction [Oxygen deficiency results in increased expression of HIF1A mRNA] (PMID 34648812)
- [Paclitaxel co-treated with the compound] inhibits the reaction [Oxygen deficiency results in increased expression of HIF1A protein] (PMID 34648812)
- the compound results in decreased expression of and results in decreased activity of HK2 protein (PMID 32619556)
- [Paclitaxel co-treated with the compound] inhibits the reaction [Oxygen deficiency results in increased expression of LRP6 protein] (PMID 34648812)
- [the compound co-treated with Oxygen deficiency] affects the expression of PLIN2 protein (PMID 34648812)
- [the compound co-treated with Paclitaxel] inhibits the reaction [Oxygen deficiency results in increased expression of PLIN2 protein] (PMID 34648812)
- [Paclitaxel co-treated with the compound co-treated with Deferoxamine] promotes the reaction [Oxygen deficiency results in increased expression of PLIN2 protein] (PMID 34648812)
- [Paclitaxel co-treated with the compound] inhibits the reaction [Oxygen deficiency results in increased expression of PLIN2 mRNA] (PMID 34648812)
- [Paclitaxel co-treated with the compound] inhibits the reaction [Oxygen deficiency results in increased expression of PLIN2 protein] (PMID 34648812)
- [the compound co-treated with Oxygen deficiency] affects the expression of SREBF1 protein (PMID 34648812)
- [the compound co-treated with Paclitaxel] inhibits the reaction [Oxygen deficiency results in increased expression of SREBF1 protein] (PMID 34648812)
- [Paclitaxel co-treated with the compound co-treated with Deferoxamine] promotes the reaction [Oxygen deficiency results in increased expression of SREBF1 protein] (PMID 34648812)
- [Paclitaxel co-treated with the compound] inhibits the reaction [Oxygen deficiency results in increased expression of SREBF1 mRNA] (PMID 34648812)
- [Paclitaxel co-treated with the compound] inhibits the reaction [Oxygen deficiency results in increased expression of SREBF1 protein] (PMID 34648812)
- [Paclitaxel co-treated with the compound] inhibits the reaction [Oxygen deficiency results in increased expression of WNT3A protein] (PMID 34648812)

Effects on cell and tissue processes:
- Acetylcysteine inhibits the reaction [the compound results in increased apoptotic process], in Prostate, Cell Line, Tumor (PMID 32619556)
- the compound results in increased apoptotic process, in Prostate, Cell Line, Tumor (PMID 32619556)
- HK2 protein inhibits the reaction [the compound results in increased apoptotic process], in Prostate, Cell Line, Tumor (PMID 32619556)
- the compound affects ATP biosynthetic process, in Prostate, Cell Line, Tumor, Intracellular Space (PMID 32619556)
- [the compound affects ATP biosynthetic process] which results in decreased abundance of Adenosine Triphosphate, in Prostate, Cell Line, Tumor, Intracellular Space (PMID 32619556)
- the compound results in decreased cell growth, in Prostate, Cell Line, Tumor (PMID 32619556)
- the compound inhibits the reaction [Oxygen deficiency inhibits the reaction [Paclitaxel results in decreased cellular metabolic process]], in A549 Cells (PMID 34648812)
- the compound inhibits the reaction [Oxygen deficiency inhibits the reaction [Paclitaxel results in decreased cellular metabolic process]], in Lung, Cell Line, Tumor (PMID 34648812)
- the compound results in decreased cellular metabolic process, in Prostate, Cell Line, Tumor (PMID 32619556)
- the compound results in decreased cellular respiration, in Prostate, Cell Line, Tumor, Mitochondria (PMID 32619556)
- [the compound co-treated with Paclitaxel] inhibits the reaction [[Oxygen deficiency affects fatty acid metabolic process] which results in increased abundance of Fatty Acids, Nonesterified], in A549 Cells (PMID 34648812)
- [the compound co-treated with Paclitaxel] inhibits the reaction [[Oxygen deficiency affects fatty acid metabolic process] which results in increased abundance of Fatty Acids, Nonesterified], in Lung, Cell Line, Tumor (PMID 34648812)
- the compound inhibits the reaction [Oxygen deficiency inhibits the reaction [[Paclitaxel affects mitotic cell cycle process] which results in increased G2/M transition of mitotic cell cycle]], in A549 Cells (PMID 34648812)
- the compound inhibits the reaction [Oxygen deficiency inhibits the reaction [[Paclitaxel affects mitotic cell cycle process] which results in increased G2/M transition of mitotic cell cycle]], in Lung, Cell Line, Tumor (PMID 34648812)
- the compound affects glucose import, in Prostate, Cell Line, Tumor (PMID 32619556)
- [the compound affects glucose import] which results in decreased import of Glucose, in Prostate, Cell Line, Tumor (PMID 32619556)
- the compound results in decreased glycolytic process, in Prostate, Cell Line, Tumor (PMID 32619556)
- the compound affects lactate metabolic process, in Prostate, Cell Line, Tumor (PMID 32619556)
- [the compound affects lactate metabolic process] which results in decreased abundance of Lactic Acid, in Prostate, Cell Line, Tumor (PMID 32619556)
- [the compound co-treated with Paclitaxel] inhibits the reaction [Oxygen deficiency results in increased lipid droplet formation], in A549 Cells (PMID 34648812)
- [the compound co-treated with Paclitaxel] inhibits the reaction [Oxygen deficiency results in increased lipid droplet formation], in Lung, Cell Line, Tumor (PMID 34648812)
- the compound affects regulation of mitochondrial membrane potential, in Prostate, Cell Line, Tumor (PMID 32619556)
- the compound results in increased release of cytochrome c from mitochondria, in Prostate, Cell Line, Tumor (PMID 32619556)

Compound: FV-429 compound (MeSH C569690)
